Biological Activity of 3-O-Acetyl-11-keto-Beta-Boswellic Acid in Nervous System Diseases
The Biological Activity of 3-O-Acetyl-11-keto-β-Boswellic Acid in Nervous System Diseases. Yuqing Gong, et al. Neuromolecular Med. 2022 Mar 18 ;24(4):374-384. PMC8931781, F2

Different roles of AKBA in the ERK signaling pathway
